MNXR109340: R05129

Reaction: acetoacetyl-CoA (MNXM1103802) + 1-piperideine (MNXM1438) + H2O (WATER) = CO2 (MNXM13) + H(+) (MNXM1) + Pelletierine (MNXM5256) + CoA (MNXM727276)
Mass and charge balanced.
Compounds:
- acetoacetyl-CoA (MNXM1103802; chebi:57286), C25H36N7O18P3S, charge -4, SMILES CC(=O)CC(=O)SCCNC(=O)CCNC(=O)[C@H](O)C(C)(C)COP(=O)([O-])OP(=O)([O-])OC[C@H]1O[C@@H](N2C=NC3=C2N=CN=C3N)[C@H](O)[C@@H]1OP(=O)([O-])[O-]
- 1-piperideine (MNXM1438; chebi:144897), C5H10N, charge 1, SMILES C1=[NH+]CCCC1
- H2O (WATER; mnx:WATER), H2O, charge 0, SMILES [H]O[H]
- CO2 (MNXM13; chebi:16526), CO2, charge 0, SMILES O=C=O
- H(+) (MNXM1; mnx:PROTON), H, charge 1, SMILES [H+]
- Pelletierine (MNXM5256; chebi:7952), C8H15NO, charge 0, SMILES CC(=O)CC1CCCCN1
- CoA (MNXM727276; chebi:57287), C21H32N7O16P3S, charge -4, SMILES CC(C)(COP(=O)([O-])OP(=O)([O-])OC[C@H]1O[C@@H](N2C=NC3=C2N=CN=C3N)[C@H](O)[C@@H]1OP(=O)([O-])[O-])[C@@H](O)C(=O)NCCC(=O)NCCS

The same reaction in each source database:
- KEGG R05129: Piperideine + Acetoacetyl-CoA + H2O <=> Pelletierine + CoA + CO2
- ModelSEED rxn03478 (R05129): H2O + Acetoacetyl-CoA + Piperideine = CoA + CO2 + Pelletierine
- ModelSEED rxn06859: H2O + Acetoacetyl-CoA + Piperideine = CoA + CO2 + Pelletierine
